Imipramine Metabolism Pathway
Source: PathBank, through Pathway Commons. Organism: Homo sapiens.
Genes (4): CYP1A2, CYP2C19, CYP2D6, CYP3A4
Small molecules (5): 2-Hydroxy-imipramine glucuronide; 2-hydroxyimipramine; desipramine; formaldehyde; imipramine
These relations were computed from reaction records, so a cited paper may support only one of the underlying steps.

Binary relations derived from the pathway's reactions:
CYP1A2 catalyses a step that precedes the step catalysed by CYP2D6 [PMID 21277363, 28478157, 31629065].
CYP2C19 catalyses a step that precedes the step catalysed by CYP2D6 [PMID 28478157, 31629065].
CYP3A4 catalyses a step that precedes the step catalysed by CYP2D6 [PMID 24246759, 28478157, 31629065].
imipramine is consumed under control of CYP1A2 [PMID 11714871, 15286053, 15922009]; CYP2C19 [PMID 15286053, 15922009]; CYP2D6 [PMID 15286053, 15687478]; CYP3A4 [PMID 15922009].
2-hydroxyimipramine is used to produce 2-Hydroxy-imipramine glucuronide.
imipramine is used to produce 2-hydroxyimipramine, desipramine, formaldehyde.
CYP1A2 controls production of formaldehyde [PMID 8553685]; desipramine.
CYP2C19 controls production of formaldehyde [PMID 15616152]; desipramine.
CYP2D6 controls production of 2-hydroxyimipramine.
CYP3A4 controls production of formaldehyde [PMID 9586962]; desipramine.